NOTCH3: pathway-derived functional interactions
Reactome functional interaction network. Organism: Homo sapiens.

NOTCH3 acts on [catalysis, shared input] RPS27A, UBA52, UBB, UBC.
NOTCH3 acts on [catalysis] HES4, HES5, HEYL.
NOTCH3 acts on and is inhibited (-) by [activation, inhibition] IKZF1.
NOTCH3 acts on and is inhibited (-) by [catalysis, inhibition] CIR1, NCOR2.
NOTCH3 is acted on by [activation, catalysis] APH1A, APH1B, NCSTN, PSENEN.
NOTCH3 is acted on by [catalysis] ADAM10, ADAM17, FURIN, MIB1, POFUT1, PSEN1, PSEN2.
NOTCH3 is acted on by [expression control, same reaction] EP300.
NOTCH3 is acted on by [expression control] CEBPB, FOS, FOXA1, FOXA2, HNF4A, HNF4G, JUN, JUND, RXRA, SMARCC1, SMARCC2, TCF7L2, TFAP2C.
NOTCH3 is functionally linked, without direction, to [same complex, same reaction, shared input] CREBBP, KAT2B, MAML1, MAML2, MAML3, NOTCH1, RBPJ, SNW1, STAT1.
NOTCH3 is functionally linked, without direction, to [same complex, shared input] DLL1, DLL3, DLL4, EGF, EGFR, JAG1, JAG2, NOTCH2, NOTCH4, TACC3, WWP2, YBX1.
NOTCH3 is functionally linked, without direction, to [same reaction] ELF3.
NOTCH3 is inhibited by (-) [inhibition] NUMB, TMED2.